A human gene variant entry

Variations:
- mutations; OmimVar: 615403

Networks:
- Spliceosome (nt06547)

Diseases:
- Beaulieu-Boycott-Innes syndrome (H02253)

This variant is THOC6 mutation.
KEGG variant 79228v1, Homo sapiens
Type: Loss of function
Gene: THOC6  THO complex subunit 6

References:
- Beaulieu CL et al. Intellectual disability associated with a homozygous missense mutation in THOC6. Orphanet J Rare Dis 8:62 (2013) PMID:23621916
